Pathway figure: Disturbances of the Lung Glutathione System in Adult Guinea Pigs Following Neonatal Vitamin C or Cysteine Deficiency
Paper: Disturbances of the Lung Glutathione System in Adult Guinea Pigs Following Neonatal Vitamin C or Cysteine Deficiency. Vitor Teixeira, et al. Antioxidants (Basel). 2023 Jul;12(7):1361. PMC10376486, F7

Caption: The pathway of cysteine, from methionine in the liver to GSH in the lung. In the liver, the state of oxidation of MAT determines its activity. When in a reduced state (MATRed), MAT catalyzes the limiting reaction in the transmethylation pathway, which ultimately leads to the synthesis of cysteine from methionine. Cysteine is the limiting substrate in GSH synthesis. GSH is exported from the liver by MRP in the hepatocyte membrane. In plasma, GSH is transported to extra-hepatic tissues containing γGT, such as the lungs. γGT breaks down GSH into cysteinylglycine and γ-glutamyl-amino acid, which are further broken down by membrane dipeptidases and imported by amino acid transporters, both represented by the blue circle. Once inside the pneumocytes, the amino acids can act as substrates for GSH synthesis. The oxidation of liver MAT blocks this interorgan pathway. GSH: glutathione; γGT: γ-glutamyl transpeptidase; MAT: methionine-adenosyltransferase; MRP: multidrug resistance protein.
